ALK: innate immunity interactions
Curated in InnateDB. Organism: Homo sapiens.

- ALK interacts with ERRFI1 (physical association). pull down, fibroblast, kidney, PMID 19815557; affinity chromatography technology, PMID 19815557
- IKBKG interacts with ALK (physical association). protein array, PMID 20098747